MELTF (antigen p97 (melanoma associated) identified by monoclonal antibodies 133.2 and 96.5)
Signalling relations curated in SPIKE. Organism: Homo sapiens.

Interacts with: PDIA3 (IP) [PMID 17170699]; UBQLN1 (IP) [PMID 16713569]